MNXR150222: protein-N(pi)-phosphohistidine:N-acetyl-D-galactosamine 6-phosphotransferase

Reaction: N-acetyl-D-galactosamine + Protein N(pi)-phospho-L-histidine = N-acetyl-D-galactosamine 6-phosphate + 2 H(+) + Protein histidine
Mass and charge balanced.
Compounds:
- N-acetyl-D-galactosamine (MNXM1105933; chebi:28037), C8H15NO6, charge 0, SMILES CC(=O)N[C@H]1C(O)O[C@H](CO)[C@H](O)[C@@H]1O
- Protein N(pi)-phospho-L-histidine (MNXM90093; keggC:C04261), C7H9N4O5P*2, charge 0, SMILES [*]NC(=O)[C@H](CC1=CN=CN1P(=O)(O)O)NC([*])=O
- N-acetyl-D-galactosamine 6-phosphate (MNXM1107574; chebi:71673), C8H14NO9P, charge -2, SMILES CC(=O)N[C@H]1C(O)O[C@H](COP(=O)([O-])[O-])[C@H](O)[C@@H]1O
- H(+) (MNXM1; mnx:PROTON), H, charge 1, SMILES [H+]
- Protein histidine (MNXM3704; keggC:C00615), C7H8N4O2*2, charge 0, SMILES [*]NC(=O)[C@H](CC1=CNC=N1)NC([*])=O
EC numbers: 2.7.1.-

The same reaction in each source database:
- KEGG R08366 (protein-N(pi)-phosphohistidine:N-acetyl-D-galactosamine 6-phosphotransferase): N-Acetyl-D-galactosamine + Protein N(pi)-phospho-L-histidine <=> N-Acetyl-D-galactosamine 6-phosphate + Protein histidine
